NFKBIA (nuclear factor of kappa light polypeptide gene enhancer in B-cells inhibitor, alpha)
Signalling relations curated in SPIKE. Organism: Homo sapiens.

Member of: NF-kappaB inhibitor [cytosol] (family); INfkB COMPLEX (complex); IkB (family)
Upstream: DNA-PK activates (+) NFKBIA by phosphorylation [Sabatel 2011, PMID 21872579]
Upstream: NOS1 inhibits (-) NFKBIA. Tyrosine nitration of IkappaBalpha [Yakovlev 2007, PMID 17910475]
Upstream: CK2 inhibits (-) NFKBIA by phosphorylation [Di Maira 2005, PMID 15818404]
Upstream: IKBKE inhibits (-) NFKBIA by phosphorylation [Sabatel 2011, PMID 21872579] [Shimada 1999, PMID 10421793] [Guan 2011, PMID 21171089]
Upstream: NKIRAS1 activates (+) NFKBIA by physical interaction [Dieguez-Gonzalez 2009, PMID 18434448]
Upstream: CAPN3 inhibits (-) NFKBIA by proteolytic processing [Han 1999, PMID 9873017]
Upstream: FBXW11 inhibits (-) NFKBIA by ubiquitination [Suzuki 2000, PMID 10644755]
Upstream: UBE2D3 inhibits (-) NFKBIA by ubiquitination [Gonen 1999, PMID 10329681]
Upstream: UBE2D2 inhibits (-) NFKBIA by ubiquitination [Gonen 1999, PMID 10329681]
Upstream: CDC34 inhibits (-) NFKBIA by ubiquitination [Gonen 1999, PMID 10329681]
Upstream: IKBKB inhibits (-) NFKBIA by phosphorylation [Woronicz 1997, PMID 9346485]
Upstream: SRC inhibits (-) NFKBIA by phosphorylation [Abu-Amer 1998, PMID 9792645]
Upstream: IKBKE regulates (effect not stated) NFKBIA by phosphorylation. Extracted automatically from Kegg XML filespath:hsa04620
Upstream: IKBKB activates (+) NFKBIA. Extracted automatically from Kegg XML filespath:hsa04620
Upstream: CHUK inhibits (-) NFKBIA by phosphorylation [Rgnier 1997, PMID 9244310]
Upstream: ABL1 activates (+) NFKBIA by phosphorylation [Colicelli 2010, PMID 20841568] [Kawai 2002, PMID 12167702]
Upstream: HSPB1 inhibits (-) NFKBIA. increase in the ubiquitination and proteasomal degradation of the NF-KB inhibitor I-KB alpha [Schneider 2000, PMID 10694513] [Cui 2004, PMID 14761954] [Parcellier 2003, PMID 12897149] [Lanneau 2008, PMID 18266962] [Mittelstadt 2009, PMID 19324872] [Jirmanova 2009, PMID 19011223] [Takaki 1997, PMID 9169414] [Weil 2006, PMID 16439988] [Raab 1997, PMID 9047237]
Upstream: TCL1A inhibits (-) NFKBIA by physical interaction [Ropars 2009, PMID 19668332]
Upstream: NFkB activates (+) NFKBIA by transcription regulation [Ito CY 1994, PMID 7937093]
Downstream: NFKBIA inhibits (-) NFkB by physical interaction, acting on NFkB_sub_I [Zheng 2011, PMID 21135870]
Interacts with: ARRB1 (IP) [PMID 16189514, 19879840]; MCM7 (Y2H) [PMID 14743216, 17145710]; NCOR2 [PMID 12589049]; NFKBIA [PMID 14743216]; NFKBIA [PMID 14743216]; NFKBIB (Y2H) [PMID 14743216, 17145710]; TP53 (IP) [PMID 16713569]; PIK3R4 [PMID 14743216]; TUBA3C (IP) [PMID 14743216, 16189514]; HSPA1L (Y2H) [PMID 17145710]; HSPA9 (Y2H) [PMID 14743216, 17145710]; BTRC (IP) [PMID 10066435, 10644755, 16189514]; HSPA1A (Y2H) [PMID 17145710]; HGS (IP) [PMID 16713569]; CAPN1 (IP) [PMID 16189514]; ERC1 (IP) [PMID 16189514]; COPS2 (IP) [PMID 17318178]; VCP (Y2H) [PMID 17145710]; SUMO1 [PMID 9734360]; TUBB [PMID 14743216]; UBC (IP) [PMID 17318178]; IKBKG (Y2H) [PMID 14743216, 17145710]; ELP1 (Y2H) [PMID 14743216, 17145710]; TCL1A (Y2H) [PMID 19668332]; ZNF212 (Y2H) [PMID 18255255]
Interacts with: MED19 (IP) [PMID 16169070]; POM121 (IP) [PMID 16189514, 16713569]; ELP3 (Y2H) [PMID 17145710]; PRIM1 [PMID 14743216]; IKZF4 (Y2H) [PMID 18255255]; ACTG1 [PMID 14743216]; POLRMT (Y2H) [PMID 17145710]; NKIRAS2 [PMID 10657303]; NKIRAS1 [PMID 10657303]; UBE2E3 (IP) [PMID 16713569]; TIMM50 [PMID 14743216]; RPS6KA1 (IP) [PMID 16189514]; CHUK (Y2H) [PMID 9244310, 9520446, 14743216, 17145710]; ATF2 (Y2H) [PMID 18255255]; TUBA1A [PMID 14743216]; PTPN13 (Y2H) [PMID 14743216, 17145710]; PTPN1 [PMID 8940099]; FBXW11 (IP) [PMID 10066435, 14743216, 16189514]; RELA (Y2H) [PMID 10391945, 10498867, 14743216, 17145710]; RELB (Y2H) [PMID 14743216, 17145710]; REL (Y2H) [PMID 14743216, 17145710]; NFKB1 (Y2H) [PMID 14743216, 17145710]; ANXA1 (Y2H) [PMID 14743216, 17145710]; SLC25A5 (Y2H) [PMID 14743216, 17145710]; HSPA5 (Y2H) [PMID 14743216, 17145710]
Interacts with: HSPA8 (Y2H) [PMID 14743216, 17145710]; CLTC (Y2H) [PMID 14743216, 17145710]; COMMD1 [PMID 14685242]; MCM5 (Y2H) [PMID 14743216, 17145710]; HSPB1 [PMID 12897149]; IKBKB (Y2H) [PMID 9520446, 14743216, 17145710]; MCM3 (Y2H) [PMID 14743216, 17145710]; FXR2 (IP) [PMID 16713569]; RPL23 (Y2H) [PMID 17145710]; SPRR3 (Y2H) [PMID 17145710]; SRC [PMID 9792645]; SNAP91 [PMID 14743216]; CUL1 (Y2H) [PMID 14743216, 17145710, 17914462]; NFKB2 (Y2H) [PMID 14743216, 17145710]; ACTB (Y2H) [PMID 17145710]; SKP1 (Y2H) [PMID 14743216, 17145710]; RWDD3 (IP) [PMID 17956732]